Relations between molecules in a Homo sapiens pathway from HumanCyc.
These relations were computed from reaction records, so a cited paper may support only one of the underlying steps.

Each of CHKB, ETNK1, ETNK2 catalyses a step that precedes the step catalysed by PCYT2 [PMID 9083101, 11044454, 18583706, 19915674].
PCYT2 catalyses a step that precedes the step catalysed by CEPT1 [PMID 226153, 9083101, 10191259, 10893425, 12216837, 12221122 and 2 more]; SELENOI [PMID 9083101, 10191259, 10893425, 12216837, 12221122, 17132865 and 1 more].
1,2-diacyl-sn-glycerol is consumed under control of CEPT1, SELENOI [PMID 10191259, 10893425, 12216837, 12221122, 17132865].
CTP(4-) is consumed under control of PCYT2 [PMID 9083101, 18583706].
ethanolaminium(1+) is consumed under control of CHKB, ETNK2; ETNK1 [PMID 11044454].
CDP-ethanolamine(1-) is consumed under control of CEPT1 [PMID 226153, 10191259, 10893425, 12216837, 12221122, 17132865]; SELENOI [PMID 10191259, 10893425, 12216837, 12221122, 17132865].
O-phosphonatoethanaminium(1-) is consumed under control of PCYT2 [PMID 9083101].
Each of 1,2-diacyl-sn-glycerol, CDP-ethanolamine(1-) is used to produce phosphatidylethanolamine [PMID 10191259, 12221122]; cytidine 5'-monophosphate(2-) [PMID 10191259, 10893425, 12216837, 12221122, 17132865].
L-serine zwitterion is used to produce ethanolaminium(1+).
CTP(4-) is used to produce CDP-ethanolamine(1-) [PMID 9083101, 18583706].
ethanolaminium(1+) is used to produce O-phosphonatoethanaminium(1-).
O-phosphonatoethanaminium(1-) is used to produce CDP-ethanolamine(1-).
CEPT1 controls production of phosphatidylethanolamine [PMID 10191259, 12221122]; cytidine 5'-monophosphate(2-) [PMID 226153, 8244986, 10191259, 10893425, 12216837, 12221122 and 1 more].
Each of CHKB, ETNK2 controls production of O-phosphonatoethanaminium(1-).
ETNK1 controls production of O-phosphonatoethanaminium(1-) [PMID 11044454].
PCYT2 controls production of CDP-ethanolamine(1-) [PMID 9083101, 18583706].
SELENOI controls production of phosphatidylethanolamine [PMID 10191259, 12221122, 17132865]; cytidine 5'-monophosphate(2-) [PMID 10191259, 10893425, 12216837, 12221122, 17132865].
1,2-diacyl-sn-glycerol reacts with CDP-ethanolamine(1-) [PMID 10191259, 10893425, 12216837, 12221122, 17132865].
CTP(4-) reacts with O-phosphonatoethanaminium(1-).

Genes (6): CEPT1, CHKB, ETNK1, ETNK2, PCYT2, SELENOI
Small molecules (8): 1,2-diacyl-sn-glycerol; CDP-ethanolamine(1-); CTP(4-); L-serine zwitterion; O-phosphonatoethanaminium(1-); cytidine 5'-monophosphate(2-); ethanolaminium(1+); phosphatidylethanolamine

Pathway: phosphatidylethanolamine biosynthesis II